CBFA2/RUNX1 translocation partner 2
KEGG ortholog K22751
Symbol: CBFA2T2

## Genes in model organisms
- Homo sapiens (human): CBFA2T2
- Rattus norvegicus (rat): Cbfa2t2
